Regulator: HOXD10 (homeobox D10)
Species: Homo sapiens
Database: CollecTRI2
Regulator class: DNA-binding transcription factor
Content: signed links from curated resources and from text mining of abstracts (ExTRI2); counts in brackets are statements of an increase or a decrease

Activated targets (13):
- ITGB3 (integrin subunit beta 3): ExTRI2; PMID 24549215
- CASP8 (caspase 8): ExTRI2; PMID 22160393
- MIR381 (microRNA 381): ExTRI2; PMID 30542723
- MAPK14 (mitogen-activated protein kinase 14): ExTRI2; PMID 30186380
- MIR7-3 (microRNA 7-3): ExTRI2; PMID 26699387
- REN (renin): ExTRI2, NTNU Curated (3 up, 0 down); PMID 15792957
- TCF4 (transcription factor 4): ExTRI2; PMID 28721073
- LIF (LIF interleukin 6 family cytokine): ExTRI2; PMID 24549215
- HOXC5 (homeobox C5): ExTRI2; PMID 1346761
- LILRB1 (leukocyte immunoglobulin like receptor B1): ExTRI2 (3 up, 0 down); PMID 34790580, 25070049
- CASP3 (caspase 3): ExTRI2; PMID 22160393
- ACSL4 (acyl-CoA synthetase long chain family member 4): ExTRI2; PMID 38138552
- IGFBP3 (insulin like growth factor binding protein 3): ExTRI2 (4 up, 0 down); PMID 34790580, 22160393, 24386080

Repressed targets (12):
- MMP2 (matrix metallopeptidase 2): ExTRI2; PMID 25236186, 32060259, 26260613
- FGF2 (fibroblast growth factor 2): ExTRI2; PMID 18442473
- MMP14 (matrix metallopeptidase 14): ExTRI2 (1 up, 2 down); PMID 21419107, 24573354, 23670532, 22679501, 32420263, 30603114
- MMP9 (matrix metallopeptidase 9): ExTRI2 (0 up, 2 down); PMID 25236186, 26260613, 24219032
- AKT1 (AKT serine/threonine kinase 1): ExTRI2 (0 up, 2 down); PMID 30683109, 26260613
- IGFBP1 (insulin like growth factor binding protein 1): ExTRI2; PMID 24549215
- CCND2 (cyclin D2): ExTRI2; PMID 18442473
- VEGFA (vascular endothelial growth factor A): ExTRI2 (0 up, 2 down); PMID 19654314, 32420263
- EMX2 (empty spiracles homeobox 2): ExTRI2; PMID 24549215
- RHOC (ras homolog family member C): ExTRI2 (0 up, 6 down); PMID 24376640, 25236186, 27347170, 19536818, 23670532, 18373886, 26260613, 30683109
- MIR10B (microRNA 10b): ExTRI2; PMID 22293682
- PAK1 (p21 (RAC1) activated kinase 1): ExTRI2; PMID 18922890

Targets with no sign in the literature, given a positive sign by the database's default rules (14):
- AMOT (angiomotin): ExTRI2; PMID 25010866
- CDH1 (cadherin 1): ExTRI2; PMID 34825321, 30186380, 24573354, 30603114
- CDH11 (cadherin 11): ExTRI2; PMID 30186380
- CDH2 (cadherin 2): ExTRI2; PMID 30186380
- CDH5 (cadherin 5): ExTRI2; PMID 27199372
- CLDN5 (claudin 5): ExTRI2; PMID 27199372
- CTNNB1 (catenin beta 1): ExTRI2; PMID 34825321
- HOXD9 (homeobox D9): ExTRI2; PMID 7894075
- ITGB1 (integrin subunit beta 1): ExTRI2; PMID 30186380
- NOS3 (nitric oxide synthase 3): ExTRI2; PMID 27199372
- NR4A1 (nuclear receptor subfamily 4 group A member 1): ExTRI2; PMID 27199372
- PLAUR (plasminogen activator, urokinase receptor): ExTRI2; PMID 25236186, 32060259, 21419107, 19536818
- PXN (paxillin): ExTRI2; PMID 30186380
- VIM (vimentin): ExTRI2; PMID 30186380, 34825321
